ADO (Homo sapiens): relations recorded in Comparative Toxicogenomics Database
This database curates links between chemicals and genes. Its gene-to-gene pairs are inferred by rule, often only because both genes are linked to the same chemical, so the cited papers may not show a direct effect.

ADO has its expression controlled by INS [PMID 28628672].
ADO has its state changed by OGA.
ADO is affected by 17beta-estradiol [PMID 31614463]; 3-isobutyl-1-methyl-7H-xanthine [PMID 28628672]; aflatoxin B1 [PMID 27153756]; aristolochic acid A [PMID 33212167]; atrazine [PMID 22378314]; bisphenol F [PMID 28628672]; copper(II) sulfate [PMID 19549813]; deguelin [PMID 33512557]; dexamethasone [PMID 28628672]; doxorubicin [PMID 29803840]; enzyme inhibitor [PMID 23301498]; formaldehyde [PMID 23649840]; fulvestrant [PMID 31601247]; gold molecular entity [PMID 34973136]; indometacin [PMID 28628672]; picoxystrobin [PMID 33512557]; rotenone [PMID 32937126, 33512557]; sunitinib [PMID 31533062]; temozolomide [PMID 31758290]; urethane [PMID 28818685]; valproic acid [PMID 25979313, 37505509].